Sevoflurane
Cavia porcellus, Comparative Toxicogenomics Database, MeSH D000077149

Effects on cell and tissue processes:
- Glutathione inhibits the reaction [Sevoflurane results in increased membrane lipid catabolic process], in Microsomes, Liver (PMID 7899258)
- Sevoflurane results in increased membrane lipid catabolic process, in Microsomes, Liver (PMID 7899258)
- Sevoflurane results in increased membrane lipid catabolic process, in Liver (PMID 7899258)
- Vitamin E inhibits the reaction [Sevoflurane results in increased membrane lipid catabolic process], in Microsomes, Liver (PMID 7899258)
